Pathway: coenzyme A biosynthesis
Organism: Opitutus terrae (strain DSM 11246 / JCM 15787 / PB90-1)

Class: Cofactor biosynthesis

Sub-pathway: CoA from (R)-pantothenate
Step 4 of 5: Phosphopantetheine adenylyltransferase, gene coaD (Oter_3642), UniProt B1ZWG7, EC 2.7.7.3
  (R)-4'-phosphopantetheine + ATP + H(+) = 3'-dephospho-CoA + diphosphate [RHEA:19801]
  Cofactors: Mg(2+)
  Location: Cytoplasm
  Function: Reversibly transfers an adenylyl group from ATP to 4'-phosphopantetheine, yielding dephospho-CoA (dPCoA) and pyrophosphate.
  Evidence for the pathway: by sequence model
